Vitamin D3 receptor (gene VDR, UniProt Q28037, BMDBP01912)

Organism: Bos taurus
Type: enzyme
General function: Involved in sequence-specific DNA binding
Specific function: Nuclear receptor for calcitriol, the active form of vitamin D3 which mediates the action of this vitamin on cells (By similarity). Enters the nucleus upon vitamin D3 binding where it forms heterodimers with the retinoid X receptor/RXR (By similarity). The VDR-RXR heterodimers bind to specific response elements on DNA and activate the transcription of vitamin D3-responsive target genes (By similarity). Plays a central role in calcium homeostasis (By similarity).

Associated metabolites
Vitamin D3; Calcitriol